Regulon: TPP regulon
Species: Bacteroides dorei DSM 17855
Database: RegPrecise 3
Biological process: Thiamine biosynthesis
Effector: Thiamine pyrophosphate
Regulator family: RF00059
Regulog: TPP - Bacteroidaceae
Regulator type: RNA regulatory element
Size: 8 genes in 1 operons
Method: comparative genomics reconstruction; positions are relative to the first gene's start codon

Regulated operons:
Operon thiS-thiE-thiG-thiC-BACDOR_02481-BACDOR_02480-thiH-thiF
  Element: TCGTAAAACAAAGGG... at -169 (score 68.9)
  thiS (BACDOR_02485): Sulfur carrier protein ThiS
  thiE (BACDOR_02484): Thiamin-phosphate pyrophosphorylase (EC 2.5.1.3)
  thiG (BACDOR_02483): Thiazole synthase
  thiC (BACDOR_02482): Phosphomethylpyrimidine synthase
  BACDOR_02481: hypothetical protein
  BACDOR_02480: Putative iron-sulfur flavoprotein
  thiH (BACDOR_02479): 2-iminoacetate synthase (EC 1.3.99.n2)
  thiF (BACDOR_02478): Sulfur carrier protein adenylyltransferase ThiF
